# hsa-miR-192-5p
Organism: Homo sapiens
Identifier: MIMAT0000222

Regulation collected from pathway and interaction resources:
- TP53 (Cellular tumor antigen p53) induces transcription of hsa-miR-192-5p [ExTRI, TransmiR; PMID 19088023, 19074875, 19074876, 21518799, 22264233]
- HNF1A (Hepatocyte nuclear factor 1-alpha) induces transcription of hsa-miR-192-5p [TransmiR; PMID 18492795, 22264233, 28465351]
- HNF4A (Hepatocyte nuclear factor 4-alpha) induces transcription of hsa-miR-192-5p [TransmiR; PMID 28217257, 28465351]
- SMAD3 (SMAD family member 3) induces transcription of hsa-miR-192-5p [TransmiR; PMID 20488955, 23126427]
- ETS1 (Protein C-ets-1) activates (majority of sources) or inhibits hsa-miR-192-5p [ExTRI, TransmiR; PMID 23737551]
- RELA (Transcription factor p65) represses transcription of hsa-miR-192-5p [TransmiR; PMID 25489847]
- TGFB1 (Transforming growth factor beta-1 proprotein) represses transcription of hsa-miR-192-5p [TransmiR; PMID 22264233]
- TWIST1 (Twist-related protein 1) represses transcription of hsa-miR-192-5p [TransmiR; PMID 27041221]